# BIM 23066
Type: peptide

Targets:
1. SST2 receptor [Sstr2] (agonist, full agonist; pIC50 8.5; mouse; PMID 8100350)
2. SST3 receptor [Sstr3] (agonist, full agonist; pIC50 9.0; mouse; PMID 8100350)